Possible Homo sapiens genes, matched automatically to the figure's text: CDH1, VAV3, VAV2, RHOG, RHOA, RAC1

Caption: Signaling events downstream of EphA activation by ephrin-As. Pathways in gray are not detailed in this review.
Paper: Approaches to Manipulate Ephrin-A:EphA Forward Signaling Pathway. Sarah Baudet, et al. Pharmaceuticals (Basel). 2020 Jul;13(7):140. PMC7407804, F1
Pathway figure: Signaling events downstream of EphA activation by ephrin-As
